# mad2

Organism: Schizosaccharomyces pombe
Source: Gene Ontology annotations (PomBase)

Repressed targets (1):
- slp1 (SPAC821.08c), ubiquitin ligase Slp1: target of molecular function inhibitor activity, experiment, during or as part of mitotic spindle assembly checkpoint signaling, PMID 22437499

Regulator gene: SPBC20F10.06, mitotic spindle checkpoint protein Mad2
